MNXR101767: L,D-transpeptidase

Reaction: D-alanine (MNXM1105731) + Braun lipoprotein conjugated with murein (MNXM148977) = Two linked disacharide pentapeptide murein units (uncrosslinked, middle of chain) (MNXM741014) + Lipoprotein (MNXM7493)
Not balanced or not checked.

The same reaction in each source database:
- BiGG MUREINLPPTP (L,D-transpeptidase): D-Alanine + Braun lipoprotein conjugated with murein = Lipoprotein + Two linked disacharide pentapeptide murein units (uncrosslinked, middle of chain)
